# CHRNA5
Organism: Homo sapiens
Protein name: Neuronal acetylcholine receptor subunit alpha-5

Ligands in cell-cell communication lists:
1. SLURP1 (Secreted Ly-6/uPAR-related protein 1): listed by CellChatDB (via LIANA), CellChatDB v2, OmniPath ligrecextra; SLURP signalling; secreted signaling; KEGG: hsa04080
2. SLURP2 (Secreted Ly-6/uPAR domain-containing protein 2): listed by CellChatDB (via LIANA), CellChatDB v2, OmniPath ligrecextra; SLURP signalling; secreted signaling; KEGG: hsa04080
3. Acetylcholine: listed by MEBOCOST, MetaLinksDB; metabolite transporter; metabolite activation
4. Ach (made or released through CHAT+SLC18A3): listed by NeuronChatDB; Neurotransmitter
5. Ethanol: listed by MEBOCOST; metabolite transporter; PMID 29944862